S2a-S2a:C5a+*-*+C5a:C1b-C1b
KEGG reaction class RC02751 (atom-type changes at the reaction centre, the different atoms and the matched atoms)

Substrate-product pairs:
- Acetyl-CoA / Malonyl-CoA

Reactions:
- Acetyl-CoA + Malonate <=> Acetate + Malonyl-CoA (R00743)
